# alpha-aminoadipic semialdehyde synthase
KEGG ortholog K14157
Symbol: AASS
EC: 1.5.1.8, 1.5.1.9

Reactions catalysed
  N6-(L-1,3-Dicarboxypropyl)-L-lysine + NADP+ + H2O <=> L-Lysine + 2-Oxoglutarate + NADPH + H+ (R00716)
  N6-(L-1,3-Dicarboxypropyl)-L-lysine + NAD+ + H2O <=> L-Glutamate + L-2-Aminoadipate 6-semialdehyde + NADH + H+ (R02313)

Pathways
  Lysine degradation (map00310)
  Metabolic pathways (map01100)
  Biosynthesis of secondary metabolites (map01110)

Modules
  Lysine degradation, lysine => saccharopine => acetoacetyl-CoA (M00032)

Diseases
  Hyperlysinemia (H00188)
  Saccharopinuria (H01242)

Functional classification
  Enzymes > 1. Oxidoreductases > 1.5  Acting on the CH-NH group of donors > 1.5.1  With NAD+ or NADP+ as acceptor > 1.5.1.8  saccharopine dehydrogenase (NADP+, L-lysine-forming)
  Enzymes > 1. Oxidoreductases > 1.5  Acting on the CH-NH group of donors > 1.5.1  With NAD+ or NADP+ as acceptor > 1.5.1.9  saccharopine dehydrogenase (NAD+, L-glutamate-forming)

Genes in model organisms
  Homo sapiens (human): AASS
  Mus musculus (house mouse): Aass
  Drosophila melanogaster (fruit fly): LKRSDH
  Caenorhabditis elegans (nematode): aass-1
  Arabidopsis thaliana (thale cress): AT4G33150
  Rattus norvegicus (rat): Aass
  Danio rerio (zebrafish): aass
  Oryza sativa japonica (Japanese rice): 4330940

Cross-references
  GO: 0047130 0047131

References
  Sacksteder KA et al. Identification of the alpha-aminoadipic semialdehyde synthase gene, which is defective in familial hyperlysinemia. Am J Hum Genet 66:1736-43 (2000) doi:10.1086/302919
